MNXR105399: Mitochondrial Carrier (MC)

Reaction: sulfite (MNXM726339) [side 1] + malonate (MNXM730881) [side 2] = sulfite (MNXM726339) [side 2] + malonate (MNXM730881) [side 1]
Mass and charge balanced. Transport between compartments.
Compounds:
- sulfite (MNXM726339; chebi:17359), O3S, charge -2, SMILES O=S([O-])[O-]
- malonate (MNXM730881; chebi:15792), C3H2O4, charge -2, SMILES O=C([O-])CC(=O)[O-]
EC numbers: 2.A.29.2.2

The same reaction in each source database:
- BiGG r0836 (Mitochondrial Carrier (MC)): Sulfite [cytosol] + Malonate; propanedioate [mitochondrion] = Sulfite [mitochondrion] + Malonate; propanedioate [cytosol]
- VMH r0836: Sulfite [mitochondrion] + Malonate [cytosol] => Sulfite [cytosol] + Malonate [mitochondrion]
